# AIDA
Type: synthetic organic

Targets:
- mGlu1 receptor [GRM1] (antagonist, selective; pA2 4.2; human; PMID 9152378)
- mGlu1 receptor [Grm1] (antagonist; pKi 4.0; rat; PMID 12695537)